Organism: Thermococcus kodakaraensis KOD1
Source: RegPrecise 3
Regulator type: Transcription factor
Size: 5 genes in 3 operons
Method: comparative genomics reconstruction; positions are relative to the first gene's start codon

Regulated operons:
- ribU. Site: TTGTTCTATGTATGGAACAA at -62 (score 6.1). Genes: ribU (TK2194): Substrate-specific component RibU of riboflavin ECF transporter.
- ribD-ribE. Site: TTGTTCCAACCTTGGAACAA at -52 (score 6). Genes: ribD (TK0424): Diaminohydroxyphosphoribosylaminopyrimidine deaminase (EC 3.5.4.26) / 5-amino-6-(5-phosphoribosylamino)uracil reductase (EC 1.1.1.193); ribE (TK0425): Riboflavin synthase alpha chain (EC 2.5.1.9).
- ribBA-ribH. Sites: TGATTCCATTTTTGGAACAA at -62 (score 5.8); TTTTTAAAAATTTAGAACAT at -40 (score 4.6). Genes: ribBA (TK0428): 3,4-dihydroxy-2-butanone 4-phosphate synthase / GTP cyclohydrolase II (EC 3.5.4.25); ribH (TK0429): 6,7-dimethyl-8-ribityllumazine synthase (EC 2.5.1.9).

Regulon: RbkR regulon
Biological process: Riboflavin biosynthesis
Effector: Flavin mononucleotide
Regulator family: [Other]
Regulator locus tag: TK1272
Regulog: RbkR - Thermococcales
